TPC1
Class: voltage-gated ion channel
Family: CatSper and Two-Pore channels (TPC)
Genes: human TPCN1; mouse Tpcn1; rat Tpcn1

Ligands:
Approved drug: verapamil (channel blocker, inhibition; pIC50 4.6; human; PMID 24776928)
phosphatidyl (3,5) inositol bisphosphate (activator, activation; pEC50 6.5; human; PMID 24776928)
Cd2+ (channel blocker, inhibition; pIC50 3.7; human; PMID 24776928)